Organism: Homo sapiens
EC: 2.1.1.-
Specific function: Probable methyltransferase (By similarity).

Reactions
reaction R01159 (experimental data)
reaction R02671 (experimental data)
reaction R02912 (experimental data)
reaction R03943 (experimental data)
reaction R03955 (experimental data)
reaction R04939 (experimental data)
reaction R05657 (experimental data)
reaction R09177 (experimental data)
reaction R09180 (experimental data)

Associated metabolites
L-Histidine; S-Adenosylmethionine; 3-Methylhistidine; S-Adenosylhomocysteine; 3-Hydroxyanthranilic acid; 3-Methoxyanthranilate; Serotonin; 5-Methyltetrahydrofolic acid; 5-Methoxytryptamine; Tetrahydrofolic acid; N-Methyltyramine; Hordenine; Xanthurenic acid; 8-Methoxykynurenate; Se-Adenosylselenomethionine; Se-Adenosylselenohomocysteine; 1-Hydroxyphenanthrene; 1-Methoxyphenanthrene; 1-Hydroxypyrene; 1-Methoxypyrene; 1-Hydroxy-6-methoxypyrene; 1,6-Dimethoxypyrene

Pathways
Histidine metabolism (map00340); Selenocompound metabolism (map00450); Tyrosine metabolism (map00350)

Gene Ontology
Molecular function: methyltransferase activity

Protein: Methyltransferase-like protein 6 (gene METTL6, UniProt Q8TCB7, HMDBP11825)